Organism: Homo sapiens
Source: PhosphoSitePlus regulatory sites

Modified sites with a known effect (3):
- K20 sumoylation: VNDFDLMkFEVKREP | process: cell differentiation, induced; transcription, induced | PMID 20551322
- S50 phosphorylation: PYSSVPPsPTFSEPG | function: activity, inhibited | process: transcription, altered | PMID 17335001
- S117 phosphorylation: PHGYYPGsPEETGAQ | process: transcription, inhibited | PMID 36226585

Protein: NRL (neural retina leucine zipper)
Protein type: DNA-binding; Transcription factor
UniProt: P54845
